MNXR144029: RXN-4732.c

Reaction: UDP + 9-(alpha-D-glucosyl)kinetin + H(+) = kinetin + UDP-alpha-D-glucose
Mass and charge balanced.
Compounds:
- UDP (MNXM1102128; chebi:58223), C9H11N2O12P2, charge -3, SMILES O=C1C=CN([C@@H]2O[C@H](COP(=O)([O-])OP(=O)([O-])[O-])[C@@H](O)[C@H]2O)C(=O)N1
- 9-(alpha-D-glucosyl)kinetin (MNXM1368722; chebi:72620), C16H19N5O6, charge 0, SMILES OC[C@H]1O[C@H](N2C=NC3=C2N=CN=C3NCC2=CC=CO2)[C@H](O)[C@@H](O)[C@@H]1O
- H(+) (MNXM1; mnx:PROTON), H, charge 1, SMILES [H+]
- kinetin (MNXM12033; chebi:27407), C10H9N5O, charge 0, SMILES C1=COC(CNC2=NC=NC3=C2NC=N3)=C1
- UDP-alpha-D-glucose (MNXM1364019; chebi:58885), C15H22N2O17P2, charge -2, SMILES O=C1C=CN([C@@H]2O[C@H](COP(=O)([O-])OP(=O)([O-])O[C@H]3O[C@H](CO)[C@@H](O)[C@H](O)[C@H]3O)[C@@H](O)[C@H]2O)C(=O)N1
EC numbers: 2.4.1; 2.4.1.-

The same reaction in each source database:
- MetaCyc RXN-4732: UDP-alpha-D-glucose + kinetin => H+ + kinetin-9-N-glucoside + UDP
- ModelSEED rxn23996 (RXN-4732.c): Kinetin + UDP-GLUCOSE = UDP + kinetin-9-N-glucoside
- ModelSEED rxn23997 (RXN-4732.c.metaexp.CPD-12575): UDP-glucose + Kinetin = UDP + kinetin-9-N-glucoside
